Apoptosis leads to Decrease, Sperm count
Key event relationship 3802, AOP-Wiki
Upstream event: Apoptosis
Downstream event: Decrease, Sperm count

Taxa (evidence): mouse (high), rat (high), human (low)
Life stages: Fetal (low), Juvenile (high), Prepubertal (high), Adult, reproductively mature (high)
Sex: Male (high)

Part of:
- Alkylation of DNA leading to decreased sperm count (AOP 322)

Description:
Apoptosis in germ cells directly depletes the developing germ cell population, whereas apoptosis in Sertoli cells and Leydig cells can indirectly reduce sperm counts by disrupting structural support and endocrine signaling in the testis that is required to sustain spermatogenesis.

Biological plausibility:
The biological plausibility of this KER is strong, based on extensive mechanistic understanding of spermatogenesis and the role of apoptosis in regulating testicular cell populations.
Spermatogenesis is a continuous and highly coordinated process of germ cell proliferation and differentiation, leading to the production of mature spermatozoa. Apoptosis (programmed cell death) is an important mechanism that removes damaged cells and maintains tissue homeostasis (Shaha et al., 2010). During spermatogenesis, physiologic apoptosis occurs in all testicular cells (Oldereid et al., 2001). Meanwhile, stress-induced apoptosis can be triggered by exogenous stressors, such as environmental toxicants, heat, and radiation, which can markedly increase apoptotic cell death in testis (Shaha et al., 2010).
Mechanistically, the primary link between apoptosis and reduced sperm counts is the loss of developing male germ cells, which decreases the number of cells available to complete spermatogenesis and produce mature spermatozoa. However, apoptosis of testicular Sertoli and Leydig cells can also contribute to reduced sperm counts through indirectmechanisms, such as disrupting structural support and hormonal regulation of spermatogenesis.
Apoptosis in male germ cells
In the early stage of spermatogenesis, spermatogonial stem cells (SSCs) maintain the male germline through self-renewal, while a subset of SSCs commits to differentiation to produce mature sperm (Nakagawa et al., 2010). As long-term germ cell reservoirs, SSCs have enhanced DNA repair capacity, which renders them less sensitive to damage or stress-induced apoptosis compared with their differentiating progeny (Meistrich et al., 1982b; Rübe et al., 2011). However, excessive apoptosis of SSCs at higher doses can compromise the ability of the testis to replenish the pool of developing germ cells and cause sustained or irreversible impairment of spermatogenesis (Meistrich et al., 2013).
Differentiating spermatogonia are particularly sensitive to stress-induced apoptosis because they undergo rapid mitotic divisions (Meistrich et al., 1982a, 1982b, 2013). Apoptosis of differentiating spermatogonia results in a progressive loss of the more mature germ cells in a process known as maturation depletion (Meistrich et al., 2013). Although later-stage germ cells continue to develop, minimal replacement occurs from progenitor cells. Consequently, the pool of developing germ cells is depleted over time, leading to reductions in sperm counts that become evident after a delay. This delay reflects the time required for developing germ cells to complete spermatogenesis before the effects of progenitor cell depletion become apparent in mature sperm output. As a result, the timing of the decline in sperm counts is generally consistent with the duration of spermatogenesis in the species of interest (Meistrich et al., 1992).
Primary spermatocytes undergo extensive meiotic reorganization and division to generate haploid spermatids. Disruption of meiotic progression induces checkpoint mediated apoptosis to eliminate defective cells, particularly at the pachytene stage (Roeder and Bailis, 2000; Li et al., 2025). Compared with pre-meiotic germ cells, apoptosis in spermatocytes is often detected during meiotic progression rather than as an immediate response following exposure (Meistrich et al., 1982b, 2013). The subsequent reduction in sperm counts is usually temporary when SSCs survive, as these remaining stem cells rapidly replenish spermatogenic cells and restore sperm counts in ~45 days in mice and ~12 weeks in humans (Meistrich et al., 2013).
After meiosis, spermatids differentiate into mature spermatozoa during spermiogenesis. At this stage, male germ cells undergo chromatin and morphological remodeling when the sperm genome becomes highly condensed and transcriptionally silenced (Aitken et al., 2010). In parallel, mitochondria are relocalized, either becoming confined to the sperm midpiece or transferred into residual bodies for degradation and elimination (Varuzhanyan and Chan, 2020). These structural changes limit the execution of canonical caspase-dependent apoptotic pathways. Instead, post-meiotic germ cells undergo truncated or abortive apoptosis, which is mediated primarily by reactive oxygen species and lipid peroxidation; the formation of lipid adducts leads to a rapid loss of sperm motility within hours, reflecting immediate functional loss (Aitken and Baker, 2013). Notably, these cells remain viable, and this form of apoptosis does not typically result in immediate DNA fragmentation and will not be detected by the TUNEL assay (Aitken and Baker, 2013). Accordingly, compared with apoptosis in early-stage germ cells, apoptosis occurring at post-meiotic stages is less likely to cause substantial germ cell loss and reduction in sperm counts despite causing functional defects.
Apoptosis in other testicular cells
In addition to germ cells, apoptosis can also happen in other testicular cells and indirectly influence the progression of spermatogenesis. Sertoli cells provide essential structural support in the seminiferous epithelium and play multiple roles in maintaining testicular functions, including supporting germ cell development, facilitating germ cell movement across the epithelium, enabling spermiation (release of mature spermatids), and secreting regulatory factors (Murphy and Richburg, 2015). As one Sertoli cell only has a finite supportive capacity, the size of Sertoli cell population is a key determinant of the total germ cell numbers and, indirectly, Leydig cell numbers in the testis (Rebourcet et al., 2017). Under physiological conditions, spontaneous apoptosis is an important mechanism to maintain the Sertoli cell to germ cell ratio. Toxicant-induced Sertoli cell apoptosis has been reported to cause germ cell loss through loss of structural and metabolic support, ultimately leading to reduced sperm output (Murphy and Richburg, 2015). Among germ cell populations, the developing spermatocytes are the most sensitive to Sertoli cell-selective apoptosis, while spermatogonia are relatively resistant (Murphy and Richburg, 2015). Leydig cells are responsible for testosterone synthesis, which is essential for multiple key processes during spermatogenesis, including germ cell survival and progression (Smith and Walker, 2014). Hormonal deprivation significantly increases the incidence of apoptotic germ cells, particularly late-stage spermatocytes that are androgen-dependent (Hikim et al., 1997). Excessive apoptosis in Leydig cells is strongly linked to lower intratesticular testosterone levels, and therefore can impair germ cell survival, indirectly leading to reduced sperm counts.
Together, these well-established mechanisms provide strong biological support for a causal relationship between increased apoptosis in testicular cells and reduced sperm counts.

Empirical evidence:
The empirical support for this KER is strong. Concordant increases in apoptosis in testicular cells and reductions in sperm counts have been consistently observed across multiple in vivo rodent studies, and numerous intervention studies provide evidence of essentiality by demonstrating preservation or recovery of sperm counts following attenuation of apoptotic signaling. Temporal concordance is strongly supported by the well-established kinetics of spermatogenesis, although it is often inferred rather than directly measured within individual studies. Quantitative dose-response information is limited because many studies employ single exposure or intervention conditions. In addition, apoptosis frequently co-occurs with oxidative stress and inflammatory responses, which may contribute to spermatogenic impairment and complicate attribution to apoptosis alone. Nevertheless, these limitations do not detract from the overall consistency, biological coherence, and weight of evidence supporting this KER.
A large number of studies demonstrated the use of chemicals with anti-apoptotic, anti-inflammatory, and anti-oxidant properties to attenuate toxicant-induced testicular injury. These studies consistently show that attenuation of apoptosis is associated with recovery of sperm counts, providing supportive, albeit indirect, evidence for the essentiality of apoptosis. Since this is a data-rich field and the biological plausibility is strong, select empirical studies are presented as examples.
In a study by Yaman et al (2018), 30 day-old male Wistar albino rats were exposed to a single intraperitoneal dose of 5 mg/kg cisplatin. Half of the rats were euthanized at 31 days of age (pre-pubertal) and observed for the presence of testicular cell apoptosis; the other half was euthanized at 90 days (fertile age) to evaluate epididymal sperm counts. In exposed pre-pubertal rats, 107 ± 5.9 apoptotic (TUNEL-positive) cells were observed in 100 seminiferous tubule cross-sections, compared with only 24.6 ± 6.1 cells in control rats (p<0.001). The TUNEL+ cells were predominantlyspermatogonia and spermatocytes. Consistent with the expected temporal sequent, the average sperm counts measuredlater in adulthood were significantly reduced by ~54% (175 ± 67.1 million/mL in treated rats compared to 379.2 ± 45.9 million/mL observed in the controls) (Figure 1). Moreover, co-treatment with L-carnitine (250 mg/kg, for three consecutive days) significantly decreased the numbers of TUNEL+ cells in the tubules and resulted in a near-complete restoration of sperm counts (Figure 1). This study provides strong evidence of temporal concordance and indirect evidence of essentiality, as modulation of apoptosis was associated with recovery of sperm production.
Udefa et al. (2020) reported preventive effects of a tigernut plant extract on lead acetate-induced testicular damage in rats. Male Wistar rats were injected intraperitoneally with 20 mg/kg lead acetate once daily, with or without oral co-treatment with the extract (500 or 1000 mg/kg) for three weeks. Lead exposure significantly increased apoptosis in the testes, evidenced by pro-apoptotic shift in the Bax/Bcl-2 ratio (~7-fold increase) and elevated cleaved caspase-3 levels (~2.3-fold increase), indicating activation of pro-apoptotic pathways. Concordant decreases in serum and testicular testosterone levels suggested toxicity to Leydig cells. These changes were accompanied by a ~32% reduction in epididymal sperm counts. Co-treatment with the plant extract reversed changes in apoptotic markers and restored sperm counts in a dose-dependent manner. A negative correlation (r= -0.813, p<0.05) between the Bax/Bcl-2 ratio and sperm counts was reported, based on a small number of treatment group-level data. Since the Bax/Bcl-2 ratio is an indirect marker of apoptotic signaling, this correlation provides only limited quantitative support for a direct response-response relationship between the two KEs.
Oyovwi et al. (2023) investigated whether quercetin, a bioflavanol known for anti-oxidant and anti-apoptotic properties, could mitigate testicular dysfunction as a side effect of the antiepileptic drug levetiracetam (LEV). Male Wistar rats (10-12 weeks old) were exposed to saline or LEV (300 mg/kg/day) by oral gavage for 56 days, a period that covers a full cycle of spermatogenesis in rats. A separate group of rats were co-treated with quercetin (20 mg/kg/day) during days 28-56, administered 30-minute after each LEV dose. LEV exposure altered apoptosis-related factors in testicular tissues, including decreased expression of anti-apoptotic protein Bcl-2, and increased pro-apoptotic signaling. Specifically, the cytochrome c level in mitochondrial supernatant was increased by ~60%, while expression of caspase-3 and p53, and sperm DNA fragmentation index (indirectly predicted by aniline blue staining) showed about 2 to 3-fold increases relative to controls (Figure 2). These changes were accompanied by lower testicular weights, a ~30% decrease in epididymal sperm counts, and histological evidence of germ cell loss at all stages, along with decreases in Sertoli cell and Leydig cell numbers. Co-treatment with quercetin reversed all changes in apoptotic markers to control levels and prevented the LEV-induced reductions in testicular weights and sperm counts. This study provides high-quality evidence supporting essentiality of apoptosis in male germ cells.
In a mouse study examining the effects of X-ray radiation on male infertility, selenium nanoparticles (SeNPs) and a probiotic Lactobacillus casei were shown to mitigate testicular damage through anti-apoptotic and anti-oxidant mechanisms (Ehghaghi et al., 2022). Sixty-four Syrian male mice were divided into eight groups (n=8 per group) and orally treated with vehicle (PBS), SeNPs (0.2 mg/kg/day), probiotic (1 × 10⁸ CPU), or their combination. Four groups received whole body X-ray radiation (2 Gray for 5 minutes) after each daily oral dosing for 30 days, and the other four groups were used as non-irradiated controls. Apoptosis of testicular cells was assessed using Annexin V and propidium iodide (PI) double staining and flow cytometry. In the absence of irradiation, none of the groups exhibited significant changes in testicular parameters (Figure 3). X-ray exposure caused a ~20-fold increase in late apoptotic testicular cells, alongside a ~65% decrease in spermatogonia cell numbers and > 50% decrease in testicular sperm counts (Figure 3). Treatment with either SeNPs or the probiotic reduced apoptotic signaling, as indicated by downregulation of caspase-3 and caspase-9 transcripts. These changes were accompanied by partial restoration of spermatogonia and sperm counts. The combined treatment restored both apoptotic markers and downstream endpoints to near-control levels.
In addition to the select studies presented above, multiple rodent studies have reported chemo-preventive effects of anti-apoptotic interventions and corresponding recovery of impaired spermatogenesis caused by a wide range of stressors, including high-fat diet (Abdulwahab et al., 2021), nanomaterials (reviewed by Sun et al., 2025), and toxicants such as aflatoxin B1 (Ijaz et al., 2023), tartrazine (Essawy et al., 2024), atrazine (reviewed by Abarikwu et al., 2023), suggesting a broad applicability of this KER. Mitigation of testicular cells apoptosis is consistently concordant with preservation of sperm counts.
Together, these findings demonstrate concordant changes in apoptosis and sperm counts across treatment groups and provide indirect evidence of essentiality, as attenuation of apoptosis (and other stress responses) was associated with recovery of sperm production. Although evidence for dose-response relationships is limited, the studies generally support dose and temporal alignment and a moderate empirical relationship for this KER.

Uncertainties and inconsistencies:
A key uncertainty arises from the use of whole testis homogenates to measure apoptotic markers, which reflect mixed cell populations and do not distinguish responses of germ cells and somatic cells. Histological evaluation of seminiferous tubules supports germ cell loss as a primary driver of reduced sperm counts (Yaman et al., 2018; Udefa et al, 2020; Ehghaghi et al., 2022; Oyovwi et al., 2023; Ijaz et al., 2023). However, reductions in Sertoli cell and Leydig cell numbers can occur in parallel (Oyovwi et al., 2023). Therefore, the reduced sperm output is likely caused by combined effects on mixed populations of testicular cells and cumulative damages over the course of spermatogenesis, although the relative contribution of each cell type is not clear.
An apparently inconsistent study was noted. In a rat study, exposure to 10 mg/kg of sodium arsenite for 14 days induced a near 100% increase in the mRNA expression of Bax and caspase-3, and a ~40% decrease in Bcl-2 expression in testicular tissues, indicating activation of apoptotic signaling. Although histological analysis showed remarkable loss of spermatogenic cells, particularly spermatogonia, no changes were observed in testicular weights or epididymal sperm counts. Suppression of apoptotic signaling by carvacrol treatment did not alter sperm density across groups (Gur et al., 2023). The inconsistency likely reflects a limitation of the study design rather than a lack of biological linkage between apoptosis and sperm counts. Samples were collected immediately following the 14-day exposure period , which is insufficient to observe downstream changes in sperm output given the duration of spermatogenesis in rats.
Multiple biological pathways can influence sperm output and introduce variability and uncertainty in this KER.Inflammation and oxidative stress frequently co-occur with apoptosis, and therefore reductions in sperm output may reflect overlapping or combined effects of these stress-related responses. In many studies, attenuation of apoptosis is often accompanied by simultaneous suppression of oxidative stress and inflammatory markers (Udefa et al., 2020; Oyovwi et al, 2023). Given the extensive interplay among stress responsive pathways, it is difficult to separate their individual contributions. In addition, disruption of hormonal regulation in the hypothalamic-pituitary-gonadal axis can indirectly affect spermatogenesis and sperm production. Such interacting mechanisms may partly explain inconsistencies observed across studies and should be considered when interpreting this KER.

Quantitative understanding:
A few studies reported proportional increases or decreases in sperm counts following modulation of apoptotic pathways. However, many of them only used a single exposure dose to induce testicular toxicity and, thus, comprehensive dose-response data are limited. Here we present select evidence that links the magnitude of changes observed in the two KEs.
Pre-pubertal exposure of rats to cisplatin increased testicular cell apoptosis (predominantly spermatogonia and spermatocytes) from 24.6 ± 6.1 to 107 ± 5.9 TUNEL positive cells per 100 seminiferous tubule sections (~4.3-fold increase); this increase was linked to an approximately 54% decrease in adult epididymal sperm counts (from 379.2 ± 45.9 to 175 ± 67.1 million/mL) (Figure 1). L-carnitine co-treatment reduced the number of TUNEL+ cells to 51.8 ± 9.4 per 100 tubule sections (~2.1-fold increase relative to control), while sperm counts in adulthood were comparable to controls (320.8 ± 108.9 million/mL) (Yaman et al., 2018).
Udefa et al. (2020) reported that increases in testicular pro-apoptotic signaling (~2.2-fold for cleaved caspase-3 and ~7-fold for the Bax/Bcl-2 ratio) corresponded to a ~30% decrease in epididymal sperm counts. Partial or complete recovery of apoptotic markers by modulation was consistent with partial or full recovery of epididymal sperm counts.Similarly, X-ray irradiation induced a ~20-fold increase in testicular cells undergoing late apoptosis, coinciding with a >50% reduction in testicular sperm cell counts and an ~65% decrease in spermatogonia numbers (Figure 3) (Ehghaghi et al., 2022).
Together, these data support concurrent and proportional changes between the two KEs. However, the quantitative relationship is highly dependent on the target cell type (e.g., more severe outcome if SSCs are targeted), whether the timing of exposure and endpoint measurement correspond to the spermatogenic kinetics, the selection and sensitivity of markers, and the potential contribution of other concurrent stress responses.

Taxonomic applicability:
This KER is primarily supported by in vivo mammalian studies, particularly in rodents. The KER is most applicable when apoptosis is measured in early spermatogenesis, as apoptosis in late-stage germ cells plausibly affects sperm quality rather than sperm quantity. The sperm counts should be assessed following a delay consistent with the time required for the affected cells to progress through spermatogenesis. While the underlying biological processes are conserved across eukaryotic species that produce sperm, quantitative relationships may vary depending on species-specific spermatogenic kinetics.

References:
Abarikwu, S. O., Ezim, O. E., Ikeji, C. N. & Farombi, E. O. (2023). Atrazine: cytotoxicity, oxidative stress, apoptosis, testicular effects and chemopreventive Interventions. Frontiers in Toxicology, 5, 1246708. https://doi.org/10.3389/ftox.2023.1246708
Abdulwahab, D. K., Ibrahim, W. W., El-Aal, R. A. A., Abdel-Latif, H. A. & Abdelkader, N. F. (2021). Grape seed extract improved the fertility-enhancing effect of atorvastatin in high-fat diet-induced testicular injury in rats: involvement of antioxidant and anti-apoptotic effects. Journal of Pharmacy and Pharmacology, 73(3), 366–376. https://doi.org/10.1093/jpp/rgaa002
Aitken, R. J. & Baker, M. A. (2013). Causes and consequences of apoptosis in spermatozoa; contributions to infertility and impacts on development. International Journal of Developmental Biology, 57(2-3–4), 265–272. https://doi.org/10.1387/ijdb.130146ja
Aitken, R. J., Findlay, J. K., Hutt, K. J. & Kerr, J. B. (2010). Apoptosis in the germ line. Reproduction, 141(2), 139–150. https://doi.org/10.1530/rep-10-0232
Ehghaghi, A., Zokaei, E., Modarressi, M. H., Tavoosidana, G., Ghafouri-Fard, S., Khanali, F., Motevaseli, E. & Noroozi, Z. (2022). Antioxidant and anti-apoptotic effects of selenium nanoparticles and Lactobacillus casei on mice testis after X-ray. Andrologia, 54(11), e14591. https://doi.org/10.1111/and.14591
Essawy, A., Matar, S., Mohamed, N., Abdel-Wahab, W. & Abdou, H. (2024). Ginkgo biloba extract protects against tartrazine-induced testicular toxicity in rats: involvement of antioxidant, anti-inflammatory, and anti-apoptotic mechanisms. Environmental Science and Pollution Research, 31(10), 15065–15077. https://doi.org/10.1007/s11356-024-32047-0
Gur, C., Akarsu, S. A., Akaras, N., Tuncer, S. C. & Kandemir, F. M. (2023). Carvacrol reduces abnormal and dead sperm counts by attenuating sodium arsenite-induced oxidative stress, inflammation, apoptosis, and autophagy in the testicular tissues of rats. Environmental Toxicology, 38(6), 1265–1276. https://doi.org/10.1002/tox.23762
Hikim, A. P. S., Rajavashisth, T. B., Hikim, I. S., Lue, Y., Bonavera, J. J., Leung, A., Wang, C. & Swerdloff, R. S. (1997). Significance of apoptosis in the temporal and stage-specific loss of germ cells in the adult rat after gonadotropin deprivation. Biology of Reproduction, 57(5), 1193–1201. https://doi.org/10.1095/biolreprod57.5.1193
Antioxidant, anti-inflammatory, and anti-apoptotic effects of genkwanin against aflatoxin B1-induced testicular toxicity. Toxicology and Applied Pharmacology, 481, 116750. https://doi.org/10.1016/j.taap.2023.116750
Meistrich, M. L. (1982a). Quantitative Correlation Between Testicular Stem Cell Survival, Sperm Production, and Fertility in the Mouse After Treatment With Different Cytotoxic Agents. Journal of Andrology, 3(1), 58–68. https://doi.org/10.1002/j.1939-4640.1982.tb00646.x
Meistrich, M. L., Finch, M., Cunha, M. F. da, Hacker, U. & Au, W. W. (1982b). Damaging effects of fourteen chemotherapeutic drugs on mouse testis cells. Cancer Research, 42(1), 122–131.
Meistrich, M. L., Wilson, G., Brown, B. W., Cunha, M. F. da & Lipshultz, L. I. (1992). Impact of cyclophosphamide on long-term reduction in sperm count in men treated with combination chemotherapy for Ewing and soft tissue sarcomas. Cancer, 70(11), 2703–2712. https://doi.org/10.1002/1097-0142(19921201)70:11<2703::aid-cncr2820701123>3.0.co;2-x
Murphy, C. J. & Richburg, J. H. (2015). Implications of Sertoli cell induced germ cell apoptosis to testicular pathology. Spermatogenesis, 4(2), e979110. https://doi.org/10.4161/21565562.2014.979110
Nakagawa, T., Sharma, M., Nabeshima, Y., Braun, R. E. & Yoshida, S. (2010). Functional Hierarchy and Reversibility Within the Murine Spermatogenic Stem Cell Compartment. Science, 328(5974), 62–67. https://doi.org/10.1126/science.1182868
Oldereid, N. B., Angelis, P. D., Wiger, R. & Clausen, O. P. F. (2001). Expression of Bcl-2 family proteins and spontaneous apoptosis in normal human testis*. Molecular Human Reproduction, 7(5), 403–408. https://doi.org/10.1093/molehr/7.5.403
Oyovwi, M. O., Oghenetega, O. B., Victor, E., Faith, F. Y. & Uchechukwu, J. G. (2023). Quercetin protects against levetiracetam induced gonadotoxicity in rats. Toxicology, 491, 153518. https://doi.org/10.1016/j.tox.2023.153518
Rebourcet, D., Darbey, A., Monteiro, A., Soffientini, U., Tsai, Y. T., Handel, I., Pitetti, J.-L., Nef, S., Smith, L. B. & O’Shaughnessy, P. J. (2017). Sertoli Cell Number Defines and Predicts Germ and Leydig Cell Population Sizes in the Adult Mouse Testis. Endocrinology, 158(9), 2955–2969. https://doi.org/10.1210/en.2017-00196
Rübe, C. E., Zhang, S., Miebach, N., Fricke, A. & Rübe, C. (2011). Protecting the heritable genome: DNA damage response mechanisms in spermatogonial stem cells. DNA Repair, 10(2), 159–168. https://doi.org/10.1016/j.dnarep.2010.10.007
Shaha, C., Tripathi, R. & Mishra, D. P. (2010). Male germ cell apoptosis: regulation and biology. Philosophical Transactions of the Royal Society B: Biological Sciences, 365(1546), 1501–1515. https://doi.org/10.1098/rstb.2009.0124
Smith, L. B. & Walker, W. H. (2014). The regulation of spermatogenesis by androgens. Seminars in Cell & Developmental Biology, 30, 2–13. https://doi.org/10.1016/j.semcdb.2014.02.012
Sun, Y., Zhou, Y., Xie, D., Wang, X., Wang, Y., Liang, Y. & Luo, X. (2025). Preclinical Evaluation of Protective Effects of Terpenoids Against Nanomaterial-Induced Toxicity: A Meta-Analysis. Journal of Applied Toxicology, 45(7), 1080–1102. https://doi.org/10.1002/jat.4716
Udefa, A. L., Amama, E. A., Archibong, E. A., Nwangwa, J. N., Adama, S., Inyang, V. U., Inyaka, G. U., Aju, G. J., Okpa, S. & Inah, I. O. (2020). Antioxidant, anti-inflammatory and anti-apoptotic effects of hydro-ethanolic extract of Cyperus esculentus L. (tigernut) on lead acetate-induced testicular dysfunction in Wistar rats. Biomedicine & Pharmacotherapy, 129, 110491. https://doi.org/10.1016/j.biopha.2020.110491
Varuzhanyan, G. & Chan, D. C. (2020). Mitochondrial dynamics during spermatogenesis. Journal of Cell Science, 133(14), jcs235937. https://doi.org/10.1242/jcs.235937
Yaman, O., & Topcu-Tarladacalisir, Y. (2018). L-carnitine counteracts prepubertal exposure to cisplatin induced impaired sperm in adult rats by preventing germ cell apoptosis. Biotechnic & Histochemistry, 1-11. doi:10.1080/10520295.2017.1401661